A compound

[Properties]
  Formula: C9H11NO2
  Exact mass: 165.0790
  Mol weight: 165.19

[Reactions]
  4-(Nitrosoamino)-1-(3-pyridinyl)-1-butanone + H2O <=> this compound + Nitrogen + H2O (R09435)
  this compound <=> 3-Succinoylpyridine (R09438)

[Pathways]
  Metabolism of xenobiotics by cytochrome P450 (map00980)
  Chemical carcinogenesis - DNA adducts (map05204)

This compound is 4-Hydroxy-1-(3-pyridinyl)-1-butanone.
KEGG compound C19565

[Cross-references]
  CAS: 59578-62-0
  PubChem: 124490237
